# N-Acetyl-L-altrosamine
KEGG compound C21036
Also called: 2-Acetamido-2-deoxy-L-altropyranose

Properties:
- Formula: C8H15NO6
- Exact mass: 221.0899
- Mol weight: 221.21

Cross-references:
- PubChem: 254816261
- ChEBI: 182166
